Text mining of the figure suggests these Homo sapiens genes: NLRP3, GSDMD, AIM2, TLR4, STAT1, NLRC4, CARD8, NLRP1

Caption: Pyroptosis and the role of immune and non-immune cells in asthma. Airway epithelial cells: Allergens or PM10 activate the NLRP3/caspase-1/GSDMD signaling pathway, triggering pyroptosis. Certain stimuli can activate GSDMB-mediated pyroptosis. Macrophages: Schisandrin B induces TLR4 and IFN-β, leading to the activation of caspase-1 and caspase-4/11, respectively. PGE2 prevents IFN-β induction, and inhibits pyroptosis. Perfluoroalkyl triggers AIM2 inflammasome-mediated pyroptosis through caspase-1. HDM/Curdian triggers pyroptosis through caspase-4/11. Neutrophils: Certain stimuli and LPS/bacteria can trigger caspase-1- or caspase-11/GSDMD-mediated pyroptosis. Dendritic cells and T cells: Caspase-1/GSDMD-mediated pyroptosis. Eosinophils: Caspase-1/GSDMD-mediated pyroptosis
Paper: Pyroptosis in asthma: inflammatory phenotypes, immune and non-immune cells, and novel treatment approaches. Yuqiu Hao, et al. Front Pharmacol. 2024;15(NA). PMC11603363, F2
Pathway figure: Pyroptosis and the role of immune and non-immune cells in asthma
